Organism: Clostridia-1
Source: RegPrecise 3
Regulator type: Transcription factor
Regulation mode: repressor
Genomes: Clostridium beijerincki NCIMB 8052 (10 genes); Clostridium perfringens ATCC 13124 (10 genes); Clostridium tetani E88 (8 genes); Clostridium acetobutylicum ATCC 824 (9 genes); Clostridium novyi NT (9 genes); Clostridium botulinum A str. ATCC 3502 (6 genes); Clostridium kluyveri DSM 555 (9 genes); Clostridium butyricum 5521 (5 genes)
Most common sites: TAAATGCAAATACATTGCAACAA, CAAATGCAAATCAGATGCAAACT, CAAATGCAAATCGTATGCATGTG, CTATTGCAAATTATTTGCATTTG, TAATTGAGAATGATTTTCAAAAT, TCATTGAAAATCATTTTCAATGA

Regulated gene orthologs, most conserved first:
- znuA (Zinc ABC transporter, periplasmic-binding protein ZnuA): 7 of 8 genomes (Cbei_0477, CPF_2413, CTC02360, CAC1593, CBO1363, CKL_3051, CBY_3975)
- znuC (Zinc ABC transporter, ATP-binding protein ZnuC): 7 of 8 genomes (Cbei_4334, CPF_1709, CTC02361, CAC2877, CBO1362, CKL_2905, CBY_3660)
- znuB (Zinc ABC transporter, inner membrane permease protein ZnuB): 7 of 8 genomes (Cbei_4335, CPF_1710, CTC02362, CAC2878, CBO1361, CKL_2906, CBY_3661)
- fld (Flavodoxin): 6 of 8 genomes (Cbei_2410, CPF_0625, CAC0587, NT01CX_2337, CBO0346, CKL_2165)
- CAC1592 (ABC transporter, permease protein): 5 of 8 genomes (Cbei_3261, CTC00939, CAC1592, NT01CX_2389, CKL_2452)
- CAC0588 (conserved hypothetical protein): 5 of 8 genomes (Cbei_2411, CPF_0624, CAC0588, CBO0347, CKL_2164)
- rpsD2 (SSU ribosomal protein S4p paralog): 5 of 8 genomes (CPF_2668, CAC1478, CBO3405, CKL_2190, CBY_3339)
- feoA (ferrous iron transport protein A): 4 of 8 genomes (Cbei_4198, CPF_1127, NT01CX_2431, CBY_1468)
- CAC1591 (ABC transporter, substrate-binding protein): 4 of 8 genomes (CTC00938, CAC1591, NT01CX_2388, CKL_2451)
- feoA2 (Ferrous iron transport protein A): 3 of 8 genomes (Cbei_4197, CPF_1126, NT01CX_2430)
- yciC (Putative metal chaperone, involved in Zn homeostasis, GTPase of COG0523 family): 3 of 8 genomes (CTC00941, NT01CX_2391, CKL_2453)
- feoB (Ferrous iron transport protein B): 2 of 8 genomes (Cbei_4196, NT01CX_2429)
- yciC2 (Putative metal chaperone, involved in Zn homeostasis, GTPase of COG0523 family): 2 of 8 genomes (CTC00940, NT01CX_2390)
- zur (Zinc homeostasis transcriptional regulator Zur, Fur family): 2 of 8 genomes (CTC02363, CAC2634)
- zupT (zinc transporter ZupT): 1 of 8 genomes (CPF_0717)
- znuA2 (Zinc ABC transporter, periplasmic-binding protein ZnuA): 1 of 8 genomes (NT01CX_0482)

Regulog: Zur - Clostridia-1
Biological process: Zinc homeostasis
Effector: Zinc ion, (Zn2+)
Regulator family: FUR
